Organism: Homo sapiens

Receptors in cell-cell communication lists:
- EDNRA (Endothelin-1 receptor): listed by Kirouac 2010

Ligand: endothelin 1 (EDN1)